Organism: Homo sapiens
Source: CollecTRI
Content: signed transcription factor to target gene interactions collected from curated and text-mined resources

Repressed targets (1):
- ATP2A2 (ATPase sarcoplasmic/endoplasmic reticulum Ca2+ transporting 2): GEREDB; PMID 18658259

Targets with no sign in the literature, counted as activated by default (11):
- CISH (cytokine inducible SH2 containing protein): ExTRI; PMID 18577233
- DCN (decorin): ExTRI; PMID 16006653
- DLD (dihydrolipoamide dehydrogenase): ExTRI; PMID 9683671
- GADD45G (growth arrest and DNA damage inducible gamma): ExTRI; PMID 16006653
- GATA4 (GATA binding protein 4): ExTRI; PMID 15220332, 18577233
- KCND2 (potassium voltage-gated channel subfamily D member 2): ExTRI, GEREDB; PMID 14613857
- KL (klotho): ExTRI; PMID 9683671
- LHX9 (LIM homeobox 9): ExTRI; PMID 18577233
- MAP3K14 (mitogen-activated protein kinase kinase kinase 14): ExTRI; PMID 16006653
- NPPA (natriuretic peptide A): ExTRI; PMID 11382775
- SOX9 (SRY-box transcription factor 9): GEREDB; PMID 17540364, 17848526

Transcription factor: ZFPM2 (zinc finger protein, FOG family member 2)
